POLRMT: pathway-derived functional interactions
Reactome functional interaction network. Organism: Homo sapiens.

- POLRMT is functionally linked, without direction, to [same complex, shared input] POLG, POLG2, SSBP1, TFAM, TWNK.
- POLRMT is functionally linked, without direction, to [same complex] TFB2M.